N-decanoyl-1-hexadecanoyl-2-(9Z,12Z-octadecadienoyl)-sn-glycero-3-phosphoethanolamine + H2O = N-decanoyl ethanolamine + 1-hexadecanoyl-2-(9Z,12Z-octadecadienoyl)-sn-glycero-3-phosphate + H(+)
Rhea reaction RHEA:45608

Left side:
- N-decanoyl-1-hexadecanoyl-2-(9Z,12Z-octadecadienoyl)-sn-glycero-3-phosphoethanolamine [N-capryl-1-palmitoyl-2-linoleoyl-sn-glycero-3-phosphoethanolamine(1−)]: CHEBI:85295; formula C49H91NO9P, charge -1; SMILES CCCCC/C=C\C/C=C\CCCCCCCC(=O)O[C@H](COC(=O)CCCCCCCCCCCCCCC)COP(=O)([O-])OCCNC(=O)CCCCCCCCC
- H2O [water]: CHEBI:15377; formula H2O, charge 0; SMILES O
Right side:
- N-decanoyl ethanolamine [N-(decanoyl)ethanolamine]: CHEBI:85301; formula C12H25NO2, charge 0; SMILES CCCCCCCCCC(=O)NCCO
- 1-hexadecanoyl-2-(9Z,12Z-octadecadienoyl)-sn-glycero-3-phosphate [1-hexadecanoyl-2-(9Z,12Z-octadecadienoyl)-sn-glycero-3-phosphate(2−)]: CHEBI:72860; formula C37H67O8P, charge -2; SMILES CCCCC/C=C\C/C=C\CCCCCCCC(=O)O[C@H](COC(=O)CCCCCCCCCCCCCCC)COP(=O)([O-])[O-]
- H(+) [hydron]: CHEBI:15378; formula H, charge 1; SMILES [H+]
Reaction SMILES (left to right): CCCCC/C=C\C/C=C\CCCCCCCC(=O)O[C@H](COC(=O)CCCCCCCCCCCCCCC)COP(=O)([O-])OCCNC(=O)CCCCCCCCC.[H]O[H]>>CCCCCCCCCC(=O)NCCO.CCCCC/C=C\C/C=C\CCCCCCCC(=O)O[C@H](COC(=O)CCCCCCCCCCCCCCC)COP(=O)([O-])[O-].[H+]
Status: approved, chemically balanced.
Gene Ontology function: GO:0070290 N-acylphosphatidylethanolamine-specific phospholipase D activity
Specific form of: an N-acyl-1,2-diacyl-sn-glycero-3-phosphoethanolamine + H2O = an N-acylethanolamine + a 1,2-diacyl-sn-glycero-3-phosphate + H(+) (RHEA:33159)

Enzymes curated in Swiss-Prot (5 proteins, 5 organisms):
- Rattus norvegicus (Rat): Napepld, N-acyl-phosphatidylethanolamine-hydrolyzing phospholipase D (Q769K2; physiological direction left-to-right; experimental; PMID:16527816)
- Bos taurus (Bovine): NAPEPLD, N-acyl-phosphatidylethanolamine-hydrolyzing phospholipase D (Q58CN9; physiological direction left-to-right; by similarity)
- Homo sapiens (Human): NAPEPLD, N-acyl-phosphatidylethanolamine-hydrolyzing phospholipase D (Q6IQ20; physiological direction left-to-right; by similarity)
- Mus musculus (Mouse): Napepld, N-acyl-phosphatidylethanolamine-hydrolyzing phospholipase D (Q8BH82; physiological direction left-to-right; by similarity)
- Pongo abelii (Sumatran orangutan) (Pongo pygmaeus abelii): NAPEPLD, N-acyl-phosphatidylethanolamine-hydrolyzing phospholipase D (Q5RCU3; physiological direction left-to-right; by similarity)

Literature: PMID:16527816
